A biosynthetic gene cluster
Organism: Myxococcus hansupus (NCBI taxon 1297742)
Biosynthetic class: NRPS, Type I (thioesterases mchC (Type I); release by macrolactonization); PKS, Iterative type I
Locus: KX622593.1
Annotation: completeness complete, quality questionable.

Genes, in cluster order
APZ78750.1 (421 aa, - strand): glycosyl hydrolase
APZ78751.1 (293 aa, + strand): multidrug ABC transporter ATP-binding protein. predicted role: transport
APZ78752.1 (1200 aa, + strand): membrane protein
APZ78753.1 (178 aa, - strand): uncharacterized protein
mchA (APZ78754.1; 2151 aa, + strand): polyketide synthase. predicted role: biosynthetic; domain order PKS_KS(Hybrid-KS) - PKS_AT - PKS_DH - PKS_ER - PKS_KR - PKS_PP
mchB (APZ78755.1; 3046 aa, + strand): nonribosomal peptide synthetase. predicted role: biosynthetic; domain order Condensation_LCL - AMP-binding - nMT - PCP - Condensation_LCL - AMP-binding - PCP - Epimerization - TIGR01720
mchC (APZ78756.1; 3422 aa, + strand): nonribosomal peptide synthetase. predicted role: biosynthetic; domain order NRPS-COM_Nterm - Condensation_DCL - AMP-binding - PCP - Condensation_LCL - AMP-binding - PCP - Condensation_LCL - AMP-binding - PCP - Thioesterase
mchD (APZ78757.1; 154 aa, + strand): membrane protein
APZ78758.1 (503 aa, - strand): ATP-dependent RNA helicase RhlE. predicted role: other
APZ78759.1 (700 aa, - strand): elongation factor G. predicted role: biosynthetic, additional
APZ78760.1 (396 aa, - strand): cyclic nucleotide-binding protein
APZ78761.1 (158 aa, - strand): peptidyl-prolyl cis-trans isomerase
APZ78762.1 (395 aa, + strand): metallophosphatase

Assembly line
Module 1 on mchA (PKS modular): ketosynthase - acyltransferase - dehydratase - enoylreductase - ketoreductase - ACP. iterative
Module 2 on mchB (NRPS type1): condensation (LCL) - adenylation selecting threonine [Sequence-based prediction] - methyltransferase
Module 3 on mchB (NRPS type1): condensation (LCL) - adenylation selecting alanine [Sequence-based prediction] - epimerase
Module 4 on mchC (NRPS type1): condensation (DCL) - adenylation selecting leucine [Sequence-based prediction]
Module 5 on mchC (NRPS type1): condensation (LCL) - adenylation selecting proline [Sequence-based prediction]
Module 6 on mchC (NRPS type1): condensation (LCL) - adenylation selecting glutamine [Sequence-based prediction]

References: PMID 28128551

This cluster makes myxochromide C (MIBiG BGC0001423).

Compounds
myxochromide C: C42H58N6O8, 774.4316 Da; SMILES C1(=O)N[C@@H](CC(C)C)C(N2CCC[C@H]2C(=O)N[C@@H](CCC(=O)N)C(=O)O[C@H](C)[C@H](N(C)C(=O)/C=C/C=C/C=C/C=C/C=C/C=C/C=C/C=C/C)C(=O)N[C@@H]1C)=O